Compound: Levonorgestrel
KEGG compound C08149
Also called: (-)-Norgestrel

## Properties
  Formula: C21H28O2
  Exact mass: 312.2089
  Mol weight: 312.44

## Classification
  Lipids > ST  Sterol lipids > ST02 Steroids > ST0203 C21 steroids (gluco/mineralocorticoids, progestogins) and derivatives

## Comment
  (+-)-Norgestrel
  Same as: D00950

## Cross-references
  CAS: 797-63-7
  PubChem: 10349
  ChEBI: 6443
  LIPIDMAPS: LMST02030119
  PDB-CCD: NOG[PDBj]
  NIKKAJI: J7.097A
